Adenosylcobalamin biosynthesis in Rhodobacter capsulatus (strain ATCC BAA-309 / NBRC 16581 / SB1003)

Class: Cofactor biosynthesis

Member: Cobalt transport protein CbiM, gene cbiM (RCAP_rcc02037), UniProt D5AUZ9
  Location: Cell inner membrane; Multi-pass membrane protein
  Function: Part of the energy-coupling factor (ECF) transporter complex CbiMNOQ involved in cobalt import. The complex confers cobalt uptake upon expression in E.coli; can also transport nickel with a very low affinity. A Cbi(MN) fusion protein has about 70% import capacity, but the holo-Cbi(MN)QO complex cannot be isolated, suggesting CbiN may destabilize it.
Member: Cobalt transport protein CbiN, gene cbiN (RCAP_rcc02036), UniProt O68104
  Location: Cell inner membrane; Multi-pass membrane protein
  Function: Part of the energy-coupling factor (ECF) transporter complex CbiMNOQ involved in cobalt import. The complex confers cobalt uptake upon expression in E.coli; can also transport nickel with a very low affinity. A Cbi(MN) fusion protein has about 70% import capacity, but the holo-Cbi(MN)QO complex cannot be isolated, suggesting CbiN may destabilize it.
Member: Cobalt import ATP-binding protein CbiO, gene cbiO (RCAP_rcc02034), UniProt O68106, EC 7.2.2.-
  Location: Cell inner membrane; Peripheral membrane protein
  Function: Part of the energy-coupling factor (ECF) transporter complex CbiMNOQ involved in cobalt import. The complex confers cobalt uptake upon expression in E.coli; can also transport nickel with a very low affinity. Presumably responsible for energy coupling to the transport system.
Member: Cobalt transport protein CbiQ, gene cbiQ (RCAP_rcc02035), UniProt D5AUZ7
  Location: Cell inner membrane; Multi-pass membrane protein
  Function: Part of the energy-coupling factor (ECF) transporter complex CbiMNOQ involved in cobalt import. The complex confers cobalt uptake upon expression in E.coli; can also transport nickel with a very low affinity.
Member: Cobalamin biosynthesis protein CobD, gene cobD (RCAP_rcc02054), UniProt D5AV16
  Location: Cell membrane; Multi-pass membrane protein
  Function: Converts cobyric acid to cobinamide by the addition of aminopropanol on the F carboxylic group.
Member: Cobyric acid synthase, gene cobQ (RCAP_rcc02051), UniProt D5AV13
  Function: Catalyzes amidations at positions B, D, E, and G on adenosylcobyrinic A,C-diamide. NH(2) groups are provided by glutamine, and one molecule of ATP is hydrogenolyzed for each amidation (By similarity).

Sub-pathway: cob(II)yrinate a,c-diamide from precorrin-2 (aerobic route)
Step 4 of 10: Precorrin-4 C(11)-methyltransferase, gene cobM (RCAP_rcc02040), UniProt O68100, EC 2.1.1.133
  precorrin-4 + S-adenosyl-L-methionine = precorrin-5 + S-adenosyl-L-homocysteine [RHEA:22012]
  Function: Catalyzes the methylation of C-11 in precorrin-4 to form precorrin-5.
Step 6 of 10: Precorrin-6A reductase, gene cobK (RCAP_rcc02043), UniProt O68098, EC 1.3.1.54
  precorrin-6B + NADP(+) = precorrin-6A + NADPH + 2 H(+) [RHEA:23408]
  Function: Catalyzes the reduction of the macrocycle of precorrin-6X into precorrin-6Y.
Step 9 of 10: Hydrogenobyrinate a,c-diamide synthase, gene cobB (RCAP_rcc02032), UniProt O68108, EC 6.3.5.9
  hydrogenobyrinate + 2 L-glutamine + 2 ATP + 2 H2O = hydrogenobyrinate a,c-diamide + 2 L-glutamate + 2 ADP + 2 phosphate + 2 H(+) [RHEA:12544]
  Cofactors: Mg(2+)
  Evidence for the pathway: by sequence model
